Methionine synthase (MTR, UniProt Q99707)

Organism: Homo sapiens
Cofactors: Zinc (II) ion
EC: 2.1.1.13

Function
Catalyzes the transfer of a methyl group from methyl-cobalamin to homocysteine, yielding enzyme-bound cob(I)alamin and methionine. Subsequently, remethylates the cofactor using methyltetrahydrofolate (By similarity).

Reactions catalysed
Homocysteine + 5-Methyltetrahydrofolic acid => L-Methionine + Tetrahydrofolic acid
Selenohomocysteine => Selenomethionine